C8x-C8y:*-O2x:C8x+C8y-C8x+C8y; C8x-C8y:*-O2x:C8y+C8y-C8y+C8y; N1y-N2y:*-C1a:C1a+C1x+C1y-C1a+C1x+C1y
KEGG reaction class RC02208 (atom-type changes at the reaction centre, the different atoms and the matched atoms)

[Substrate-product pairs]
(R)-N-Methylcoclaurine / Tubocurarine

[Reactions]
(S)-N-Methylcoclaurine + (R)-N-Methylcoclaurine <=> Tubocurarine (R08458)
